Organism: Shigella flexneri serotype 5b (strain 8401)

Member: S-adenosylmethionine:tRNA ribosyltransferase-isomerase, gene queA (SFV_0370), UniProt Q0T7I4, EC 2.4.99.17
  7-aminomethyl-7-carbaguanosine(34) in tRNA + S-adenosyl-L-methionine = epoxyqueuosine(34) in tRNA + adenine + L-methionine + 2 H(+) [RHEA:32155]
  Location: Cytoplasm
  Function: Transfers and isomerizes the ribose moiety from AdoMet to the 7-aminomethyl group of 7-deazaguanine (preQ1-tRNA) to give epoxyqueuosine (oQ-tRNA).
  Evidence for the pathway: by sequence model
Member: NADPH-dependent 7-cyano-7-deazaguanine reductase, gene queF (SFV_2663), UniProt Q0T1R0, EC 1.7.1.13
  7-aminomethyl-7-carbaguanine + 2 NADP(+) = 7-cyano-7-carbaguanine + 2 NADPH + 3 H(+) [RHEA:13409]
  Location: Cytoplasm
  Evidence for the pathway: by sequence model
Member: Queuine tRNA-ribosyltransferase, gene tgt (SFV_0371), UniProt Q0T7I3, EC 2.4.2.29
  7-aminomethyl-7-carbaguanine + guanosine(34) in tRNA = 7-aminomethyl-7-carbaguanosine(34) in tRNA + guanine [RHEA:24104]
  Cofactors: Zn(2+)
  Function: Catalyzes the base-exchange of a guanine (G) residue with the queuine precursor 7-aminomethyl-7-deazaguanine (PreQ1) at position 34 (anticodon wobble position) in tRNAs with GU(N) anticodons (tRNA-Asp, -Asn, -His and -Tyr). Catalysis occurs through a double-displacement mechanism. The nucleophile active site attacks the C1' of nucleotide 34 to detach the guanine base from the RNA, forming a covalent enzyme-RNA intermediate. The proton acceptor active site deprotonates the incoming PreQ1, allowing a nucleophilic attack on the C1' of the ribose to form the product. After dissociation, two additional enzymatic reactions on the tRNA convert PreQ1 to queuine (Q), resulting in the hypermodified nucleoside queuosine (7-(((4,5-cis-dihydroxy-2-cyclopenten-1-yl)amino)methyl)-7-deazaguanosine).
  Evidence for the pathway: by sequence model

Pathway: tRNA-queuosine biosynthesis (trna modification) in Shigella flexneri serotype 5b (strain 8401).
